Curated chemical-gene interactions, Comparative Toxicogenomics Database
Organism: Lepomis macrochirus

The compound results in increased activity of protein:
- ESR1 (PMID 24689804)

Compound: nonylphenol (MeSH C025256)
